# Hereditary Diffuse Leukoencephalopathy with Spheroids
Organism: Homo sapiens
Source: DisGeNet, disease

Members (2):
AARS2, CSF1R